As3mt (MGI:MGI:1929882)
Organism: Mus musculus
Type: Gene Ontology causal activity model

Annotated activities:
- As3mt has arsenite methyltransferase activity [sequence orthology: PMID 15276411]
- As3mt acts causally upstream of or within response to arsenic-containing substance [sequence orthology: GO_REF:0000008]
Other statements:
- As3mt (located in cytosol) [sequence orthology: GO_REF:0000008]
- As3mt (located in mitochondrion) [high throughput direct assay: PMID 18614015]